MNXR102340: Phosphonoacetaldehyde hydrolase

Reaction: H(+) (MNXM1) + acetaldehyde (MNXM75) + phosphate (MNXM9) = phosphonoacetaldehyde (MNXM803) + H2O (WATER)
Mass and charge balanced.
EC numbers: 3.11.1.1 (phosphonoacetaldehyde hydrolase)

The same reaction in each source database:
- BiGG PALDH (Phosphonoacetaldehyde hydrolase): Acetaldehyde + Phosphate = H2O H2O + Phosphonoacetaldehyde
- KEGG R00747 (2-phosphonoacetaldehyde phosphonohydrolase): Phosphonoacetaldehyde + H2O <=> Acetaldehyde + Orthophosphate
- MetaCyc PHOSPHONOACETALDEHYDE-HYDROLASE-RXN: H2O + phosphonoacetaldehyde <=> H+ + phosphate + acetaldehyde
- Rhea 18905: phosphonoacetaldehyde + H2O = acetaldehyde + phosphate + H(+)
- SABIO-RK 1106: H2O + 2-Phosphonoacetaldehyde = Phosphate + Acetaldehyde
- ModelSEED rxn00537 (2-Phosphonoacetaldehyde phosphonohydrolase; 2-oxoethylphosphonate phosphonohydrolase; 2-phosphonoacetylaldehyde phosphonohydrolase; Phosphonoacetaldehyde hydrolase; R00747; phosphonatase; phosphonoacetaldehyde hydrolase): H2O + Phosphonoacetaldehyde = Phosphate + H+ + Acetaldehyde
- VMH PACTH: Water + Phosphonoacetaldehyde => hydrogenphosphate + Acetaldehyde
